# Ganglioside Ac-O-9-GD1a(d18:0)

SwissLipids class SLM:000758394.
Synonyms: alpha-N-acetyl-9-O-acetylneuraminosyl-(2->3)-beta-D-galactosyl-(1->3)-N-acetyl-beta-D-galactosaminyl-(1->4)-[N-acetyl-alpha-neuraminosyl-(2->3)]-beta-D-galactosyl-(1->4)-beta-D-glucosyl-(1<->1')-ceramide(d18:0)(2-)
Parent class: alpha-N-acetyl-9-O-acetylneuraminosyl-(2->3)-beta-D-galactosyl-(1->3)-N-acetyl-beta-D-galactosaminyl-(1->4)-[N-acetyl-alpha-neuraminosyl-(2->3)]-beta-D-galactosyl-(1->4)-beta-D-glucosyl-(11')-ceramide(2-)
Formula: C69H115N4O40R
SMILES: [C@@]1(O[C@H]2[C@H]([C@H](O[C@H]([C@@H]2O)O[C@@H]3[C@H](O[C@@H](OC[C@@H]([C@@H](CCCCCCCCCCCCCCC)O)NC(=O)*)[C@@H]([C@H]3O)O)CO)CO)O[C@H]4[C@@H]([C@H]([C@@H](O)[C@H](O4)CO)O[C@@H]5O[C@@H]([C@@H]([C@@H]([C@H]5O)O[C@]6(O[C@]([C@@H]([C@H](C6)O)NC(C)=O)([C@@H]([C@@H](COC(C)=O)O)O)[H])C([O-])=O)O)CO)NC(C)=O)(O[C@]([C@H](NC(=O)C)[C@H](C1)O)([C@@H]([C@H](O)CO)O)[H])C([O-])=O
ChEBI: CHEBI:142213
Lipid structures in the class: 85